Reactions of EC class 3.4 outside named pathways (BKMS-react)

-  (EC 3.4): peptidoglycan tripeptide crosslinked to murein lipoprotein + H2O = murein lipoprotein + peptidoglycan internal segment with (L-alanyl-gamma-D-glutamyl-meso-2,6-diaminopimelate) tripeptide
   note: natural substrates, generic, protein
   ids: MetaCyc RXN-22575
-  (EC 3.4): peptidoglycan internal segment with (L-alanyl-gamma-D-glutamyl-meso-2,6-diaminopimeloyl-D-glycine) tetrapeptide + H2O = peptidoglycan internal segment with (L-alanyl-gamma-D-glutamyl-meso-2,6-diaminopimelate) tripeptide + glycine
   note: natural substrates, generic
   ids: MetaCyc RXN-22576
-  (EC 3.4): Und-PP-beta-D-GlcNAc-(1rarr4)-MurNAc-L-Ala-gamma-D-iGln-L-Lys-D-Ala + H2O = Und-PP-[beta-D-GlcNAc-(1rarr4)]-MurNAc-L-Ala-gamma-D-iGln-L-Lys + D-alanine
   note: natural substrates
   ids: MetaCyc RXN-22583
-  (EC 3.4): Und-PP-[beta-D-GlcNAc-(1rarr4)]-MurNAc-L-Ala-gamma-D-iGln-(6-N-beta-D-Asn)-L-Lys-D-Ala + H2O = Und-PP-[beta-D-GlcNAc-(1rarr4)]-MurNAc-L-Ala-gamma-D-iGln-(6-N-beta-D-Asn)-L-Lys + D-alanine
   note: natural substrates
   ids: MetaCyc RXN-22590
-  (EC 3.4): peptidoglycan with cross-links (L. plantarum) + H2O = peptide cleavage product 1 (L. plantarum) + peptidoglycan cleavage product 2 (L. plantarum) + H+
   note: natural substrates, generic
   ids: MetaCyc RXN-22614
-  (EC 3.4): mature peptidoglycan with D,D cross-links (meso-diaminopimelate containing) + H2O = peptidoglycan internal segment with (L-alanyl-gamma-D-glutamyl-meso-2,6-diaminopimeloyl-D-alanine) tetrapeptide + mature peptidoglycan (with L-alanyl-gamma-D-glutamyl-meso-2,6-diaminopimeloyl-D-alanine tetrapeptide)
   note: natural substrates, generic
   ids: MetaCyc RXN0-3461
-  (EC 3.4): peptidoglycan internal segment with L,D cross links (meso-diaminopimelate containing) + H2O = peptidoglycan internal segment with (L-alanyl-gamma-D-glutamyl-meso-2,6-diaminopimelate) tripeptide + peptidoglycan internal segment with (L-alanyl-gamma-D-glutamyl-meso-2,6-diaminopimeloyl-D-alanine) tetrapeptide
   note: natural substrates, generic
   ids: MetaCyc RXN0-5407